OR2AT4-mediated signaling pathway in keratinocytes. cAMP: cyclic adenosine monophosphate, ATP: adenosine triphosphate
Association between Olfactory Receptors and Skin Physiology. Jinyoung Seo, et al. Ann Dermatol. 2022 Apr;34(2):87-94. PMC8989906, F2

Candidate Homo sapiens genes, from OCR of the figure and alias matching: OR2AT4, MAPK3, MAPK1, MAPK11, MAPK12, MAPK13, MAPK14, MAPK8, MAPK9, MAPK10, CRK, AIMP2, GRAP2, AHSA1, POLDIP2, ATP8A2
